MNXR158553: HMR 2652

Reaction: (R)-carnitine [side 1] + Heptadecenoylcarnitine(8) [side 2] = (R)-carnitine [side 2] + Heptadecenoylcarnitine(8) [side 1]
Mass and charge balanced. Transport between compartments.
Compounds:
- (R)-carnitine (MNXM1105737; chebi:16347), C7H15NO3, charge 0, SMILES C[N+](C)(C)C[C@H](O)CC(=O)[O-]
- Heptadecenoylcarnitine(8) (MNXM744583; biggM:M02103), C24H45NO4, charge 0, SMILES CCCCCCCCC=CCCCCCCC(=O)O[C@H](CC(=O)[O-])C[N+](C)(C)C

The same reaction in each source database:
- BiGG HMR_2652 (HMR 2652): L-Carnitine [mitochondrion] + Heptadecenoylcarnitine(8) [cytosol] = L-Carnitine [cytosol] + Heptadecenoylcarnitine(8) [mitochondrion]
